Organism: Homo sapiens
Source: HGNC, mainclass

Members (19):
GABRA1, GABRA2, GABRA3, GABRA4, GABRA5, GABRA6, GABRB1, GABRB2, GABRB3, GABRD, GABRE, GABRG1, GABRG2, GABRG3, GABRP, GABRQ, GABRR1, GABRR2, GABRR3

Category: Gamma-aminobutyric acid type A receptor subunits